Reaction catalysed:
- 3-oxo-5beta-cholan-24-oate + NADH + H(+) = isolithocholate + NAD(+)
Rhea reactions: 3-oxo-5beta-cholan-24-oate + NADH + H(+) = isolithocholate + NAD(+) (RHEA:47508)

Swiss-Prot proteins (2 in 1 organisms):
- Eggerthella lenta (strain ATCC 25559 / DSM 2243 / CCUG 17323 / JCM 9979 / KCTC 3265 / NCTC 11813 / VPI 0255 / 1899 B) (Eubacterium lentum): Elen_0198 (C8WJW0), Elen_1325 (C8WGQ3)

This is EC 1.1.1.391, 3beta-hydroxycholanate 3-dehydrogenase (NAD(+)).
Other names: 3beta-hydroxysteroid dehydrogenase
Class: Oxidoreductases (EC 1.-.-.-) > Acting on the CH-OH group of donors (EC 1.1.-.-) > With NAD(+) or NADP(+) as acceptor (EC 1.1.1.-)
Comments:
- This bacterial enzyme is involved, along with EC 1.1.1.52 or EC 1.1.1.392, in the modification of secondary bile acids to form 3beta-bile acids (also known as iso-bile acids).
- The enzyme catalyzes the reaction in the reduction direction in vivo.
- Also acts on related 3-oxo bile acids. cf. 1.1.1.393.
